Fatty acid synthase complex
Organism: Mus musculus
Complex Portal accession: CPX-26628
Also called: Type I fatty acid synthase complex; Fas complex
Assembly: Homodimer

Catalyzes the synthesis of the 16-carbon saturated fatty acid palmitate from acetyl-Coenzyme A (acetyl-CoA) and malonyl-CoA, in the presence of NADPH. Complex is a key component in de novo lipogenesis (DNL), a process essential in mammals to produce fatty acids for membrane formation, energy storage, cell signalling and protein modifications.

Properties: Homodimeric Fasn is arranged in a head-to-tail fashion, and is a type I megasynthase that has seven catalytic domains and a flexibly tethered acyl carrier protein (ACP) domain that shuttles reaction intermediates between active sites for fatty acid biosynthesis. It is thought that an asymmetric conformational arrangement of Fasn drives asynchronous synthesis of palmitate across the dimer, which can subsequently be passed between the ACP and thereby, the reaction chambers.

Gene Ontology: 3-oxoacyl-[acyl-carrier-protein] reductase (NADPH) activity (GO:0004316); fatty-acyl-CoA biosynthetic process (GO:0046949); fatty acid synthase activity (GO:0004312); fatty acid synthase complex (GO:0005835); cytosol (GO:0005829)

Components:
NADPH (CHEBI:16474), 4 copies
Fasn (Fatty acid synthase, UniProt P19096), 2 copies

EC: 2.3.1.41, 2.3.1.39, 2.3.1.38, 2.3.1.85, 1.1.1.100, 4.2.1.59, 3.1.2.14, 1.3.1.39
Rhea reactions: RHEA:22836, RHEA:41792, RHEA:41788, RHEA:13097, RHEA:41804, RHEA:41800, RHEA:41932, RHEA:22564, RHEA:41812, RHEA:41808, RHEA:17397, RHEA:41836, RHEA:41828, RHEA:41844, RHEA:41824, RHEA:41840, RHEA:41864, RHEA:41868, RHEA:41860, RHEA:41884, RHEA:41880, RHEA:41876, RHEA:41872, RHEA:41856, RHEA:41852, RHEA:41848, RHEA:41820, RHEA:41916, RHEA:41912, RHEA:41908, RHEA:41904, RHEA:41900, RHEA:41896, RHEA:41892, RHEA:41888, RHEA:41920, RHEA:30123, RHEA:41928, RHEA:41924
PDB structures: 5MY2
Evidence: physical interaction evidence used in manual assertion (ECO:0000353); wwpdb:5MY0
References: PMID 39979457, PMID 18022563, PMID 30394635, PMID 29328619